a [protein]-3-O-(L-glutamyl)-L-serine (cpd45389) in ModelSEED biochemistry

formula C8H13N2O5R2, charge 1; SMILES *[NH2+]C(COC(=O)[C@@H]([NH3+])CCC(=O)[O-])C(*)=O

MetaCyc Protein-Ser-3-O-Glu

Formed in:
- H+ + Charged-GLT-tRNAs + Protein-Serines <=> GLT-tRNAs + a [protein]-3-O-(L-glutamyl)-L-serine (rxn60521)
Consumed in:
- a [protein]-3-O-(L-glutamyl)-L-serine <=> L-Glutamate + 2 H+ + Thyroglobulin-aminoacrylates (rxn59758)